L-arginine degradation via AST pathway in Pseudomonas putida (strain GB-1)

Class: Amino-acid degradation

Sub-pathway: L-glutamate and succinate from L-arginine
Step 2 of 5: N-succinylarginine dihydrolase, gene astB (PputGB1_3982), UniProt B0KR46, EC 3.5.3.23
  N(2)-succinyl-L-arginine + 2 H2O + 2 H(+) = N(2)-succinyl-L-ornithine + 2 NH4(+) + CO2 [RHEA:19533]
  Function: Catalyzes the hydrolysis of N(2)-succinylarginine into N(2)-succinylornithine, ammonia and CO(2).
  Evidence for the pathway: by sequence model
Step 4 of 5: N-succinylglutamate 5-semialdehyde dehydrogenase, gene astD (PputGB1_3983), UniProt B0KR47, EC 1.2.1.71
  N-succinyl-L-glutamate 5-semialdehyde + NAD(+) + H2O = N-succinyl-L-glutamate + NADH + 2 H(+) [RHEA:10812]
  Evidence for the pathway: by sequence model
Step 5 of 5: Succinylglutamate desuccinylase, gene astE (PputGB1_3980), UniProt B0KR44, EC 3.5.1.96
  N-succinyl-L-glutamate + H2O = L-glutamate + succinate [RHEA:15169]
  Cofactors: Zn(2+)
  Function: Transforms N(2)-succinylglutamate into succinate and glutamate.
  Evidence for the pathway: by sequence model
